LINC01786 (Homo sapiens): relations recorded in Comparative Toxicogenomics Database
Pathway Commons computed the links between genes from records about chemicals. Many just mean that two genes share a chemical or a treatment in the cited papers.

LINC01786 controls expression of SCNN1D [PMID 33656867].
LINC01786 is affected by acrylamide [PMID 32763439]; aristolochic acid A [PMID 33212167]; hydroxyl [PMID 33656867]; ozone [PMID 33656867].